MNXR183709: N-acetyl-beta-D-glucosaminide beta-(1,3)-galactosyltransferase

Reaction: UDP (MNXM1102128) + a beta-D-galactosyl-(1->3)-N-acetyl-beta-D-glucosaminyl derivative (MNXM730683) = UDP-alpha-D-galactose (MNXM1104754) + N-Acetyl-beta-D-glucosaminyl-glycopeptide (MNXM63459)
Not balanced or not checked.
Compounds:
- UDP (MNXM1102128; chebi:58223), C9H11N2O12P2, charge -3, SMILES O=C1C=CN([C@@H]2O[C@H](COP(=O)([O-])OP(=O)([O-])[O-])[C@@H](O)[C@H]2O)C(=O)N1
- a beta-D-galactosyl-(1->3)-N-acetyl-beta-D-glucosaminyl derivative (MNXM730683; chebi:133506), C14H24NO11*, charge 0, SMILES [*]O[C@@H]1O[C@H](CO)[C@@H](O)[C@H](O[C@@H]2O[C@H](CO)[C@H](O)[C@H](O)[C@H]2O)[C@H]1NC(C)=O
- UDP-alpha-D-galactose (MNXM1104754; chebi:66914), C15H22N2O17P2, charge -2, SMILES O=C1C=CN([C@@H]2O[C@H](COP(=O)([O-])OP(=O)([O-])O[C@H]3O[C@H](CO)[C@H](O)[C@H](O)[C@H]3O)[C@@H](O)[C@H]2O)C(=O)N1
- N-Acetyl-beta-D-glucosaminyl-glycopeptide (MNXM63459; keggC:C04502), C8H14NO6*, charge 0, SMILES [*]O[C@@H]1O[C@H](CO)[C@@H](O)[C@H](O)[C@H]1NC(C)=O
EC numbers: 2.4.1.86 (N-acetyl-beta-D-glucosaminide beta-(1,3)-galactosyltransferase)

The same reaction in each source database:
- ModelSEED rxn40857: N-Acetyl-beta-D-glucosaminyl-glycopeptide + UDP-D-galactopyranose = UDP + 1,3-beta-D-Galactosyl-N-acetyl-D-glucosaminyl-R
